Signaling pathways activated by cardioprotective adaptations and of mitochondrially associated and/or localized kinases and their effects on mitochondrial function
Mitochondrial Kinase Signaling for Cardioprotection. Kerstin Boengler, et al. Int J Mol Sci. 2024 Apr;25(8). PMC11049936, F1

Schematic overview of signaling pathways activated by cardioprotective adaptations and of mitochondrially associated and/or localized kinases and their effects on mitochondrial function. The figure summarizes the main cardioprotective signaling pathways. Released or generated extracellular molecules (gray dots) act on sarcolemmal receptors or act receptor-independently, and subsequent downstream cytosolic signaling cascades are activated: the NO/PKG, RISK, and SAFE pathways, as well as other kinases not associated with the indicated pathways. Pathways/kinases displayed in gray are not included in the present review. The kinases within the mitochondrion in the lower part of the figure are shown according to their influence on mitochondrial function in cardioprotective interventions, not according to their localization within the organelles. Created with BioRender.com. Abbreviations: I, II, II, IV, V (ATP synthase) indicate respiratory chain complexes; ADP: adenosine diphosphate; AKT: protein kinase B; AMPK: adenosine monophosphate-activated protein kinase; ATP: adenosine triphosphate; BKCa: Ca2+-activated potassium channel; ERK: extracellular signal-regulated kinase; GSK3β: glycogen synthase kinase 3β; HK II: hexokinase II; JNK: C-Jun N-terminal kinase; KATP: ATP-dependent potassium channel; MPTP: mitochondrial permeability transition pore; NO: nitric oxide; PI3k: phosphoinositide 3-kinase; p38 MAPK: p38 mitogen-activated protein kinase; PINK: PTEN-induced putative kinase 1; PKA: protein kinase A; PKC: protein kinase C; PKG: protein kinase G; RISK: reperfusion injury salvage kinase pathway; ROS: reactive oxygen species; SAFE: survivor activating factor enhancement pathway; SFK: Src-family protein tyrosine kinases; STAT3/5: signal transducer and activator of transcription 3/5; # protein kinases involved in the cardioprotective signaling pathways, but not selected based on the mentioned criteria (see text); * relevant cardioprotective signaling pathway, but not further mentioned as its members do not meet the criteria indicated in the text

Text mining of the figure suggests these Homo sapiens genes: PRKAR1A, PRKAR1B, PRKAR2A, PRKAR2B, PRKACA, PRKACB, PRKACG, PRKG1, PRRT2, PRKCA, PRKCB, PRKCD, PRKCE, PRKCG, PRKCH, PRKCI, PRKCQ, PRKCZ, PRKD3, GSK3A, GSK3B, HK2, MAPK8, MAPK9, MAPK10, STAT3, STAT5A, STAT5B, NOS3, ENO4, PRKAA1, PRKAA2, PRKAB1, PRKAB2, PRKAG1, PRKAG2, PRKAG3, AKT1, AKT2, AKT3, SRC, FGR, FYN, YES1, CRK, MAPK14, MAPK1, AIMP2, GRAP2, AHSA1, POLDIP2, MAPK11, MAPK12, MAPK13, MAPK3, PIK3CA, PIK3CB, PIK3CD, PIK3CG, PIK3R3, PIK3R4, PIK3R5, PIK3R6, PIK3R1, PIK3R2, WDTC1, ATP8A2
